Cadmium (part 15 of 30)
Mus musculus, Comparative Toxicogenomics Database, MeSH D002104

- Cadmium inhibits the reaction [Dietary Fats results in increased expression of MT2 mRNA] (PMID 34875320)
- [ferric nitrilotriacetate co-treated with Hydrogen Peroxide] inhibits the reaction [MT2 protein binds to Cadmium] (PMID 22001350)
- MT2 protein affects the susceptibility to Cadmium (PMID 7890668)
- MT2 protein binds to Cadmium (PMID 22001350)
- [Sodium Selenite co-treated with Cadmium co-treated with Arsenic co-treated with Mercury co-treated with Diclofenac co-treated with flumequine] results in increased expression of MT2 mRNA (PMID 38945390)
- [Tetradecanoylphorbol Acetate co-treated with [Cadmium Chloride results in increased abundance of Cadmium]] affects the expression of MT2 mRNA (PMID 31904401)
- [Cadmium Chloride results in increased abundance of Cadmium] which results in increased expression of MT3 mRNA (PMID 33387572, 36114956)
- MT3 results in increased susceptibility to Cadmium (PMID 20851133)
- [Cadmium Chloride results in increased abundance of Cadmium] which results in decreased expression of MTCH1 mRNA (PMID 37325564)
- [Cadmium Chloride results in increased abundance of Cadmium] which results in increased expression of MTCH1 mRNA (PMID 37236586)
- [Cadmium Chloride results in increased abundance of Cadmium] which results in increased expression of MTCH2 mRNA (PMID 37325564)
- [Cadmium Chloride results in increased abundance of Cadmium] which results in decreased expression of MTDH mRNA (PMID 37236586)
- Cadmium affects the localization of and affects the activity of MTF1 protein (PMID 10734081)
- [Cadmium Chloride results in increased abundance of Cadmium] which results in increased expression of MTF1 mRNA (PMID 31048218)
- Cadmium inhibits the reaction [Zinc results in increased activity of MTF1 protein] (PMID 9507026)
- Cadmium promotes the reaction [MTF1 protein binds to SLC40A1 promoter] (PMID 20688958)
- Cadmium promotes the reaction [MTF1 protein binds to SP1 protein] (PMID 18458062)
- Glutathione inhibits the reaction [Cadmium inhibits the reaction [Zinc results in increased activity of MTF1 protein]] (PMID 9507026)
- MTF1 protein affects the reaction [Cadmium results in increased expression of SLC40A1 mRNA] (PMID 20688958)
- MTF1 results in decreased susceptibility to Cadmium (PMID 16508004)
- [Cadmium Chloride results in increased abundance of Cadmium] which results in increased expression of MTFR1L mRNA (PMID 37236586)
- [Cadmium Chloride results in increased abundance of Cadmium] which results in increased expression of MTHFD1L mRNA (PMID 37236586)
- [Cadmium Chloride results in increased abundance of Cadmium] which results in decreased expression of MTHFD2 mRNA (PMID 37236586)
- [Cadmium Chloride results in increased abundance of Cadmium] which results in decreased expression of MTHFR mRNA (PMID 37236586)
- [Cadmium Chloride results in increased abundance of Cadmium] which results in increased expression of MTIF3 mRNA (PMID 37236586)
- [Cadmium Chloride results in increased abundance of Cadmium] which results in increased expression of MTM1 mRNA (PMID 37236586)
- [Cadmium Chloride results in increased abundance of Cadmium] which results in increased expression of MTMR14 mRNA (PMID 37236586)
- [Cadmium Chloride results in increased abundance of Cadmium] which results in increased expression of MTMR2 mRNA (PMID 37325564)
- [Cadmium Chloride results in increased abundance of Cadmium] which results in decreased expression of MTMR3 mRNA (PMID 37236586)
- AICA ribonucleotide promotes the reaction [Cadmium results in decreased phosphorylation of MTOR protein] (PMID 21767558)
- [Cadmium Chloride results in increased abundance of Cadmium] which results in increased expression of MTOR protein (PMID 36336208)
- Cadmium results in decreased phosphorylation of and results in decreased expression of MTOR protein (PMID 21767558)
- dorsomorphin inhibits the reaction [Cadmium results in decreased phosphorylation of MTOR protein] (PMID 21767558)
- PRKAA1 mutant form inhibits the reaction [Cadmium results in decreased phosphorylation of MTOR protein] (PMID 21767558)
- Sirolimus inhibits the reaction [[Cadmium Chloride results in increased abundance of Cadmium] which results in increased expression of MTOR protein] (PMID 36336208)
- STK11 mutant form inhibits the reaction [Cadmium results in decreased phosphorylation of MTOR protein] (PMID 21767558)
- [Cadmium Chloride results in increased abundance of Cadmium] which results in increased expression of MTPN mRNA (PMID 37325564)
- [Cadmium Chloride results in increased abundance of Cadmium] which results in decreased expression of MTREX mRNA (PMID 37236586)
- [Cadmium Chloride results in increased abundance of Cadmium] which results in increased expression of MTRF1 mRNA (PMID 37236586)
- [Cadmium Chloride results in increased abundance of Cadmium] which results in increased expression of MT-RNR2 mRNA (PMID 37325564)
- [Cadmium Chloride results in increased abundance of Cadmium] which results in increased expression of MTSS1 mRNA (PMID 37236586)
- [Cadmium Chloride results in increased abundance of Cadmium] which results in increased expression of MTTP mRNA (PMID 34516972)
- [Cadmium Chloride results in increased abundance of Cadmium] which results in increased expression of MTTP protein (PMID 34516972)
- [Cadmium Chloride results in increased abundance of Cadmium] which results in decreased expression of MTUS1 mRNA (PMID 37236586)
- [Cadmium Chloride results in increased abundance of Cadmium] which results in decreased expression of MTX1 mRNA (PMID 28111341)
- [Cadmium Chloride results in increased abundance of Cadmium] which results in decreased expression of MTX2 mRNA (PMID 37236586)
- [Cadmium Chloride results in increased abundance of Cadmium] which affects the expression of MUP1 mRNA (PMID 37236586)
- [Cadmium Chloride results in increased abundance of Cadmium] which results in decreased expression of MUP11 mRNA (PMID 37236586)
- [Cadmium Chloride results in increased abundance of Cadmium] which affects the expression of MUP12 mRNA (PMID 37236586)
- [Cadmium Chloride results in increased abundance of Cadmium] which results in increased expression of MUP13 mRNA (PMID 37236586)
- [Cadmium Chloride results in increased abundance of Cadmium] which affects the expression of MUP14 mRNA (PMID 37236586)
- [Cadmium Chloride results in increased abundance of Cadmium] which affects the expression of MUP16 mRNA (PMID 37236586)
- [Cadmium Chloride results in increased abundance of Cadmium] which results in decreased expression of MUP17 mRNA (PMID 37236586)
- [Cadmium Chloride results in increased abundance of Cadmium] which results in decreased expression of MUP18 mRNA (PMID 37236586)
- [Cadmium Chloride results in increased abundance of Cadmium] which affects the expression of MUP2 mRNA (PMID 37236586)
- [Cadmium Chloride results in increased abundance of Cadmium] which results in decreased expression of MUP20 mRNA (PMID 37236586)
- [Cadmium Chloride results in increased abundance of Cadmium] which results in decreased expression of MUP7 mRNA (PMID 37236586)
- [Cadmium Chloride results in increased abundance of Cadmium] which results in decreased expression of MUP8 mRNA (PMID 37236586)
- [Cadmium Chloride results in increased abundance of Cadmium] which results in decreased expression of MUP9 mRNA (PMID 37236586)
- [Cadmium Chloride results in increased abundance of Cadmium] which results in decreased expression of MUP-PS16 mRNA (PMID 37236586)
- [Tetradecanoylphorbol Acetate co-treated with [Cadmium Chloride results in increased abundance of Cadmium]] affects the expression of MX1 mRNA (PMID 31904401)
- [Cadmium Chloride results in increased abundance of Cadmium] which results in decreased expression of MXD1 mRNA (PMID 37325564)
- [Cadmium Chloride results in increased abundance of Cadmium] which results in increased expression of MXD3 mRNA (PMID 37236586)
- [Cadmium Chloride results in increased abundance of Cadmium] which results in decreased expression of MYC mRNA (PMID 35134237)
- [Cadmium Chloride results in increased abundance of Cadmium] which results in decreased expression of MYC protein (PMID 35134237)
- [Cadmium Chloride results in increased abundance of Cadmium] which results in increased expression of MYC mRNA (PMID 32917723)
- THPO protein inhibits the reaction [[Cadmium Chloride results in increased abundance of Cadmium] which results in decreased expression of MYC protein] (PMID 35134237)
- [Cadmium Chloride results in increased abundance of Cadmium] which results in decreased expression of MYCBPAP mRNA (PMID 37325564)
- [Cadmium Chloride results in increased abundance of Cadmium] which results in decreased expression of MYCL mRNA (PMID 37236586)
- Cadmium promotes the reaction [Dextran Sulfate results in increased expression of MYD88 mRNA] (PMID 32711312)
- [Cadmium Chloride results in increased abundance of Cadmium] which results in increased expression of MYEF2 mRNA (PMID 28111341, 37236586)
- [Cadmium Chloride results in increased abundance of Cadmium] which results in decreased expression of MYH10 mRNA (PMID 37236586)
- [Cadmium Chloride results in increased abundance of Cadmium] which results in decreased expression of MYH11 mRNA (PMID 37325564)
- [Cadmium Chloride results in increased abundance of Cadmium] which results in increased expression of MYH14 mRNA (PMID 37236586)
- [[Cadmium Chloride results in increased abundance of Cadmium] which co-treated with Dietary Fats] results in increased expression of MYH7 mRNA (PMID 30912652)
- [Cadmium Chloride results in increased abundance of Cadmium] which results in decreased expression of MYL9 mRNA (PMID 37325564)
- [Cadmium Chloride results in increased abundance of Cadmium] which results in increased expression of MYLIP mRNA (PMID 37236586)
- [Cadmium Chloride results in increased abundance of Cadmium] which results in decreased expression of MYLK mRNA (PMID 37325564)
- [Cadmium Chloride results in increased abundance of Cadmium] which results in decreased expression of MYLK3 mRNA (PMID 37325564)
- [Cadmium Chloride results in increased abundance of Cadmium] which results in increased expression of MYO10 mRNA (PMID 28111341)
- [Cadmium Chloride results in increased abundance of Cadmium] which results in increased expression of MYO18A mRNA (PMID 37236586)
- [Cadmium Chloride results in increased abundance of Cadmium] which results in increased expression of MYO19 mRNA (PMID 37236586)
- [Cadmium Chloride results in increased abundance of Cadmium] which results in decreased expression of MYO1B mRNA (PMID 37236586)
- [Cadmium Chloride results in increased abundance of Cadmium] which affects the expression of MYO1C mRNA (PMID 28111341)
- [Cadmium Chloride results in increased abundance of Cadmium] which results in decreased expression of MYO1E mRNA (PMID 37236586)
- [Cadmium Chloride results in increased abundance of Cadmium] which results in increased expression of MYO1F mRNA (PMID 37236586)
- [Cadmium Chloride results in increased abundance of Cadmium] which results in increased expression of MYO5C mRNA (PMID 28111341)
- [Cadmium Chloride results in increased abundance of Cadmium] which results in increased expression of MYO7B mRNA (PMID 37325564)
- [Cadmium Chloride results in increased abundance of Cadmium] which results in increased expression of MYPN mRNA (PMID 37325564)
- [Cadmium Chloride results in increased abundance of Cadmium] which results in decreased expression of MYRF mRNA (PMID 37236586)
- [Cadmium Chloride results in increased abundance of Cadmium] which results in decreased expression of MYSM1 mRNA (PMID 37236586)
- [Cadmium Chloride results in increased abundance of Cadmium] which results in decreased expression of MZT1 mRNA (PMID 37236586)
- [Cadmium Chloride results in increased abundance of Cadmium] which results in increased expression of N4BP2 mRNA (PMID 37236586)
- [Cadmium Chloride results in increased abundance of Cadmium] which results in increased expression of N4BP2L1 mRNA (PMID 37236586)
- [Cadmium Chloride results in increased abundance of Cadmium] which results in decreased expression of N4BP2L2 mRNA (PMID 37236586)
- [Cadmium Chloride results in increased abundance of Cadmium] which results in increased expression of N4BP2L2 mRNA (PMID 37325564)
- [Cadmium Chloride results in increased abundance of Cadmium] which results in decreased expression of NAA15 mRNA (PMID 37236586)
- [Cadmium Chloride results in increased abundance of Cadmium] which affects the expression of NAA20 mRNA (PMID 28111341)
- [Cadmium Chloride results in increased abundance of Cadmium] which results in decreased expression of NAA25 mRNA (PMID 37236586)
- [Cadmium Chloride results in increased abundance of Cadmium] which results in decreased expression of NAA30 mRNA (PMID 37236586)
- [Cadmium Chloride results in increased abundance of Cadmium] which results in increased expression of NAALADL2 mRNA (PMID 37236586)
- [Cadmium Chloride results in increased abundance of Cadmium] which results in decreased expression of NABP1 mRNA (PMID 37236586)
- [Cadmium Chloride results in increased abundance of Cadmium] which results in increased expression of NACC2 mRNA (PMID 37236586)
- [Cadmium Chloride results in increased abundance of Cadmium] which affects the expression of NADK2 mRNA (PMID 28111341)
- [Cadmium Chloride results in increased abundance of Cadmium] which results in increased expression of NADK2 mRNA (PMID 37236586)
- [Cadmium Chloride results in increased abundance of Cadmium] which results in decreased expression of NAF1 mRNA (PMID 37236586)
- [Cadmium Chloride results in increased abundance of Cadmium] which results in increased expression of NAGA mRNA (PMID 37236586)
- [Cadmium Chloride results in increased abundance of Cadmium] which results in increased expression of NAMPT mRNA (PMID 37236586, 37325564)
- [Cadmium Chloride results in increased abundance of Cadmium] which results in decreased expression of NAP1L1 mRNA (PMID 37236586)
- [Cadmium Chloride results in increased abundance of Cadmium] which results in increased expression of NAPRT mRNA (PMID 37236586)
- [Cadmium Chloride results in increased abundance of Cadmium] which results in increased expression of NARF mRNA (PMID 37236586)
- [Cadmium Chloride results in increased abundance of Cadmium] which results in increased expression of NAT1 mRNA (PMID 37236586)
- [Cadmium Chloride results in increased abundance of Cadmium] which results in decreased expression of NAV2 mRNA (PMID 37236586)
- [Cadmium Chloride results in increased abundance of Cadmium] which results in decreased expression of NBN mRNA (PMID 37236586)
- [Cadmium Chloride results in increased abundance of Cadmium] which results in decreased expression of NCAM1 mRNA (PMID 28111341)
- [Cadmium Chloride results in increased abundance of Cadmium] which results in decreased expression of NCAPH2 mRNA (PMID 37236586)
- [Cadmium Chloride results in increased abundance of Cadmium] which results in increased expression of NCAPH2 mRNA (PMID 28111341)
- [Cadmium Chloride results in increased abundance of Cadmium] which results in increased expression of NCEH1 mRNA (PMID 37325564)
- [Cadmium Chloride results in increased abundance of Cadmium] which results in increased expression of NCF2 mRNA (PMID 37236586)
- [Cadmium Chloride results in increased abundance of Cadmium] which results in decreased expression of NCKAP5 mRNA (PMID 37236586)
- [Cadmium Chloride results in increased abundance of Cadmium] which results in increased expression of NCL mRNA (PMID 37325564)
- [Cadmium Chloride results in increased abundance of Cadmium] which results in decreased expression of NCOA1 mRNA (PMID 37236586)
- [Cadmium Chloride results in increased abundance of Cadmium] which results in decreased expression of NCOA4 mRNA (PMID 37236586)
- [Cadmium Chloride results in increased abundance of Cadmium] which results in increased expression of NCOA7 mRNA (PMID 37236586)
- [Cadmium Chloride results in increased abundance of Cadmium] which results in increased expression of NCOR1 mRNA (PMID 28111341)
- [Cadmium Chloride results in increased abundance of Cadmium] which results in decreased expression of ND1 mRNA (PMID 33038468)
- [Cadmium Chloride results in increased abundance of Cadmium] which results in decreased expression of ND1 protein (PMID 34481905)
- [Cadmium Chloride results in increased abundance of Cadmium] which results in increased expression of ND1 mRNA (PMID 37325564)
- [Cadmium Chloride results in increased abundance of Cadmium] which results in decreased expression of ND4 mRNA (PMID 33038468)
- [Cadmium Chloride results in increased abundance of Cadmium] which results in increased expression of ND4 mRNA (PMID 37325564)
- [Cadmium Chloride results in increased abundance of Cadmium] which results in increased expression of ND5 mRNA (PMID 37325564)
- [Cadmium Chloride results in increased abundance of Cadmium] which results in decreased expression of ND6 mRNA (PMID 33038468)
- [Cadmium Chloride results in increased abundance of Cadmium] which results in increased expression of NDC1 mRNA (PMID 37236586)
- [Cadmium Chloride results in increased abundance of Cadmium] which results in decreased expression of NDOR1 mRNA (PMID 37236586)
- [Cadmium Chloride results in increased abundance of Cadmium] which results in decreased expression of NDRG1 mRNA (PMID 37236586)
- [Cadmium Chloride results in increased abundance of Cadmium] which results in decreased expression of NDRG4 mRNA (PMID 28111341)
- [Cadmium Chloride results in increased abundance of Cadmium] which results in increased expression of NDUFA10 mRNA (PMID 37236586)
- [Cadmium Chloride results in increased abundance of Cadmium] which results in increased expression of NDUFA11 mRNA (PMID 37236586)
- [Cadmium Chloride results in increased abundance of Cadmium] which results in decreased expression of NDUFA9 mRNA (PMID 33038468)
- [Cadmium Chloride results in increased abundance of Cadmium] which results in increased expression of NDUFAF1 mRNA (PMID 37236586)
- [Cadmium Chloride results in increased abundance of Cadmium] which results in decreased expression of NDUFB10 mRNA (PMID 37236586)
- [Cadmium Chloride results in increased abundance of Cadmium] which results in increased expression of NDUFB11 mRNA (PMID 37236586)
- [Cadmium Chloride results in increased abundance of Cadmium] which results in decreased expression of NDUFB2 mRNA (PMID 37236586)
- [Cadmium Chloride results in increased abundance of Cadmium] which results in decreased expression of NDUFB4 mRNA (PMID 37236586)
- [Cadmium Chloride results in increased abundance of Cadmium] which results in decreased expression of NDUFB6 mRNA (PMID 33038468)
- [Cadmium Chloride results in increased abundance of Cadmium] which results in decreased expression of NDUFS3 mRNA (PMID 33038468)
- [Cadmium Chloride results in increased abundance of Cadmium] which results in increased expression of NDUFS4 mRNA (PMID 37325564)
- [Cadmium Chloride results in increased abundance of Cadmium] which results in increased expression of NDUFS6 mRNA (PMID 37236586)
- [Cadmium Chloride results in increased abundance of Cadmium] which results in increased expression of NDUFS7 mRNA (PMID 37236586)
- [Cadmium Chloride results in increased abundance of Cadmium] which results in increased expression of NDUFS8 mRNA (PMID 37236586)
- [Cadmium Chloride results in increased abundance of Cadmium] which results in decreased expression of NDUFV2 mRNA (PMID 37236586)
- [Cadmium Chloride results in increased abundance of Cadmium] which results in decreased expression of NEAT1 mRNA (PMID 37325564)
- [Cadmium Chloride results in increased abundance of Cadmium] which results in increased expression of NEAT1 mRNA (PMID 37236586)
- [Cadmium Chloride results in increased abundance of Cadmium] which results in decreased expression of NECTIN1 mRNA (PMID 37236586)
- [Cadmium Chloride results in increased abundance of Cadmium] which results in decreased expression of NEDD4L mRNA (PMID 37236586)
- [Cadmium Chloride results in increased abundance of Cadmium] which results in decreased expression of NEDD9 mRNA (PMID 37325564)
- [Cadmium Chloride results in increased abundance of Cadmium] which results in decreased expression of NEK4 mRNA (PMID 37236586)
- [Cadmium Chloride results in increased abundance of Cadmium] which results in decreased expression of NEK8 mRNA (PMID 28111341)
- [Cadmium Chloride results in increased abundance of Cadmium] which results in decreased expression of NELFB mRNA (PMID 37236586)
- [Cadmium Chloride results in increased abundance of Cadmium] which results in decreased expression of NELFCD mRNA (PMID 37236586)
- [Cadmium Chloride results in increased abundance of Cadmium] which results in decreased expression of NES mRNA (PMID 37325564)
- [Cadmium Chloride results in increased abundance of Cadmium] which results in decreased expression of NET1 mRNA (PMID 37236586)
- [Cadmium Chloride results in increased abundance of Cadmium] which results in increased expression of NEU2 mRNA (PMID 37236586)
- [Cadmium Chloride results in increased abundance of Cadmium] which results in decreased expression of NEU3 mRNA (PMID 37236586)
- [Cadmium Chloride results in increased abundance of Cadmium] which results in increased expression of NEURL3 mRNA (PMID 37236586)
- [Cadmium Chloride results in increased abundance of Cadmium] which results in decreased expression of NEUROG2 mRNA (PMID 37325564)
- [Cadmium Chloride results in increased abundance of Cadmium] which results in decreased expression of NF1 mRNA (PMID 37236586)
- [Cadmium Chloride results in increased abundance of Cadmium] which results in increased expression of NFAM1 mRNA (PMID 37236586)
- Acetylcysteine affects the reaction [[NFE2L2 protein affects the susceptibility to Cadmium] which affects the expression of NFATC1 protein] (PMID 38896780)
- Acetylcysteine inhibits the reaction [Cadmium results in increased expression of NFATC1 protein] (PMID 38896780)
- [[Cadmium Chloride results in increased abundance of Cadmium] which co-treated with TNFSF11 protein] results in increased expression of NFATC1 mRNA (PMID 35772369)
- [[Cadmium Chloride results in increased abundance of Cadmium] which co-treated with TNFSF11 protein] results in increased expression of NFATC1 protein (PMID 35772369)
- [Cadmium Chloride results in increased abundance of Cadmium] which results in decreased expression of NFATC1 mRNA (PMID 37236586)
- mitoquinone affects the reaction [[NFE2L2 protein affects the susceptibility to Cadmium] which affects the expression of NFATC1 protein] (PMID 38896780)
- mitoquinone inhibits the reaction [Cadmium results in increased expression of NFATC1 protein] (PMID 38896780)
- NFE2L1 protein affects the reaction [NFE2L2 protein affects the reaction [Cadmium results in increased expression of NFATC1 protein]] (PMID 38896780)
- NFE2L2 protein affects the reaction [Cadmium results in increased expression of NFATC1 protein] (PMID 38896780)
- [NFE2L2 protein affects the susceptibility to Cadmium] which affects the expression of NFATC1 protein (PMID 38896780)
- NFE2L2 protein inhibits the reaction [Cadmium results in increased expression of NFATC1 protein] (PMID 38896780)
- [Cadmium Chloride results in increased abundance of Cadmium] which results in decreased expression of NFATC2 mRNA (PMID 28111341)
- [Cadmium Chloride results in increased abundance of Cadmium] which results in decreased expression of NFATC3 mRNA (PMID 37236586)
- Acetylcysteine affects the reaction [[NFE2L2 protein affects the susceptibility to Cadmium] which affects the expression of NFE2L1 protein] (PMID 38896780)
- Acetylcysteine inhibits the reaction [Cadmium results in increased expression of NFE2L1 protein] (PMID 38896780)
- mitoquinone affects the reaction [[NFE2L2 protein affects the susceptibility to Cadmium] which affects the expression of NFE2L1 protein] (PMID 38896780)
- mitoquinone inhibits the reaction [Cadmium results in increased expression of NFE2L1 protein] (PMID 38896780)
- NFE2L1 protein affects the reaction [NFE2L2 protein affects the reaction [Cadmium results in increased expression of VMA21 mRNA]] (PMID 38896780)
- [NFE2L2 protein affects the susceptibility to Cadmium] which affects the expression of NFE2L1 protein (PMID 38896780)
- Acetylcysteine affects the reaction [NFE2L2 protein affects the reaction [Cadmium results in increased expression of VMA21 mRNA]] (PMID 38896780)
- mitoquinone affects the reaction [NFE2L2 protein affects the reaction [Cadmium results in increased expression of VMA21 mRNA]] (PMID 38896780)
- NFE2L2 protein affects the reaction [[Cadmium Chloride results in increased abundance of Cadmium] which results in increased expression of NQO1 mRNA] (PMID 33398418)
- NFE2L2 protein affects the reaction [Cadmium results in increased expression of NQO1 mRNA] (PMID 31704714)
- NFE2L2 protein affects the reaction [Cadmium results in increased expression of VMA21 mRNA] (PMID 38896780)
- NFE2L2 protein affects the susceptibility to Cadmium (PMID 38896780)
- NFE2L2 protein affects the susceptibility to [Cadmium Chloride results in increased abundance of Cadmium] (PMID 31166132, 33398418)
- [NFE2L2 protein affects the susceptibility to [Cadmium Chloride results in increased abundance of Cadmium]] which results in increased expression of TNF mRNA (PMID 33398418)
- NFE2L2 protein inhibits the reaction [Cadmium results in increased expression of VMA21 mRNA] (PMID 38896780)
- NFE2L2 results in decreased susceptibility to Cadmium (PMID 23056183)
- sulforaphane inhibits the reaction [Cadmium results in increased expression of NFE2L2 mRNA] (PMID 30717178)
- sulforaphane inhibits the reaction [Cadmium results in increased expression of NFE2L2 protein] (PMID 30717178)
- sulforaphane promotes the reaction [Cadmium results in increased expression of NFE2L2 mRNA] (PMID 30029485)
- sulforaphane promotes the reaction [Cadmium results in increased expression of NFE2L2 protein] (PMID 30029485)
- [Cadmium Chloride results in increased abundance of Cadmium] which results in increased expression of NFIC mRNA (PMID 37236586)
- [Cadmium Chloride results in increased abundance of Cadmium] which results in decreased expression of NFIL3 mRNA (PMID 37236586)
- [Cadmium Chloride results in increased abundance of Cadmium] which results in increased expression of NFX1 mRNA (PMID 28111341)
- [Cadmium Chloride results in increased abundance of Cadmium] which results in decreased expression of NFXL1 mRNA (PMID 37236586)
- [Cadmium Chloride results in increased abundance of Cadmium] which results in increased expression of NFYB mRNA (PMID 37236586)
- [Cadmium Chloride results in increased abundance of Cadmium] which results in increased expression of NGEF mRNA (PMID 37236586)
- [Cadmium Chloride results in increased abundance of Cadmium] which results in increased expression of NGFR mRNA (PMID 36114956)
- [Cadmium Chloride results in increased abundance of Cadmium] which results in increased expression of NHERF1 mRNA (PMID 37236586)
- [Cadmium Chloride results in increased abundance of Cadmium] which results in increased expression of NHERF2 mRNA (PMID 37236586)
- [Cadmium Chloride results in increased abundance of Cadmium] which results in increased expression of NHLRC2 mRNA (PMID 37236586)
- [Cadmium Chloride results in increased abundance of Cadmium] which results in decreased expression of NID2 mRNA (PMID 37236586)
- [Cadmium Chloride results in increased abundance of Cadmium] which results in decreased expression of NIPA2 mRNA (PMID 37236586)
- [Cadmium Chloride results in increased abundance of Cadmium] which results in increased expression of NIPAL1 mRNA (PMID 37325564)
- [Cadmium Chloride results in increased abundance of Cadmium] which results in decreased expression of NIPBL mRNA (PMID 37236586)
- [Cadmium Chloride results in increased abundance of Cadmium] which results in increased expression of NIPBL mRNA (PMID 28111341)
- [Cadmium Chloride results in increased abundance of Cadmium] which results in increased expression of NIPSNAP1 mRNA (PMID 37236586)
- [Cadmium Chloride results in increased abundance of Cadmium] which results in increased expression of NIT2 mRNA (PMID 37236586)
- [Cadmium Chloride results in increased abundance of Cadmium] which results in decreased expression of NKAP mRNA (PMID 37236586)
- [Cadmium Chloride results in increased abundance of Cadmium] which results in decreased expression of NKAPD1 mRNA (PMID 28111341)
- [Cadmium Chloride results in increased abundance of Cadmium] which results in increased expression of NKAPD1 mRNA (PMID 37236586)
- [Cadmium Chloride results in increased abundance of Cadmium] which results in decreased expression of NKIRAS1 mRNA (PMID 37236586)
- [Cadmium Chloride results in increased abundance of Cadmium] which results in increased expression of NKIRAS1 mRNA (PMID 28111341)
- [Cadmium Chloride results in increased abundance of Cadmium] which results in increased expression of NKX2-1 mRNA (PMID 28111341)
- [6-formylindolo(3,2-b)carbazole co-treated with Cadmium] results in increased expression of NKX2-5 mRNA (PMID 29808276)
- [Cadmium Chloride results in increased abundance of Cadmium] which results in decreased expression of NLGN2 mRNA (PMID 37236586)
- [Cadmium Chloride results in increased abundance of Cadmium] which results in increased expression of NLRC5 mRNA (PMID 37236586)
- [Cadmium Chloride results in increased abundance of Cadmium] which results in decreased expression of NLRP3 mRNA (PMID 35870590)
- [Cadmium Chloride results in increased abundance of Cadmium] which results in decreased expression of NLRP3 protein (PMID 35870590)
- [Cadmium Chloride results in increased abundance of Cadmium] which results in increased expression of NLRP3 protein (PMID 33359024)
- [Cadmium Chloride results in increased abundance of Cadmium] which results in decreased expression of NLRP4E mRNA (PMID 37325564)
- [Cadmium Chloride results in increased abundance of Cadmium] which results in increased expression of NLRP6 mRNA (PMID 37236586)
